Reaction: UDP (MNXM1102128) + H(+) (MNXM1) + a 1,2-diacyl-3-O-(alpha-D-glucopyranosyl)-sn-glycerol (MNXM738737) = UDP-alpha-D-glucose (MNXM1364019) + a 1,2-diacyl-sn-glycerol (MNXM738562)
Mass and charge balanced.
Compounds:
- UDP (MNXM1102128; chebi:58223), C9H11N2O12P2, charge -3, SMILES O=C1C=CN([C@@H]2O[C@H](COP(=O)([O-])OP(=O)([O-])[O-])[C@@H](O)[C@H]2O)C(=O)N1
- H(+) (MNXM1; mnx:PROTON), H, charge 1, SMILES [H+]
- a 1,2-diacyl-3-O-(alpha-D-glucopyranosyl)-sn-glycerol (MNXM738737; metacycM:12-DIACYL-3-O-ALPHA-D-GLUCOPYRANOSYL), C11H16O10*2, charge 0, SMILES [*]C(=O)OC[C@H](CO[C@H]1O[C@H](CO)[C@@H](O)[C@H](O)[C@H]1O)OC([*])=O
- UDP-alpha-D-glucose (MNXM1364019; chebi:58885), C15H22N2O17P2, charge -2, SMILES O=C1C=CN([C@@H]2O[C@H](COP(=O)([O-])OP(=O)([O-])O[C@H]3O[C@H](CO)[C@@H](O)[C@H](O)[C@H]3O)[C@@H](O)[C@H]2O)C(=O)N1
- a 1,2-diacyl-sn-glycerol (MNXM738562; metacycM:DIACYLGLYCEROL), C5H6O5*2, charge 0, SMILES [*]C(=O)OC[C@H](CO)OC([*])=O

The same reaction in each source database:
- MetaCyc: UDP-alpha-D-glucose + a 1,2-diacyl-sn-glycerol => a 1,2-diacyl-3-O-(alpha-D-glucopyranosyl)-sn-glycerol + UDP + H+

Names: 1,2-diacylglycerol 3-alpha-glucosyltransferase
EC numbers: 2.4.1.337 (1,2-diacylglycerol 3-alpha-glucosyltransferase)
Source identifiers: MetaCyc 2.4.1.157-RXN
MetaNetX MNXR152562
